Organism: Homo sapiens
Source: CancerGeneCensus, chr band

Members (4):
ATF1, KMT2D, PRPF40B, SMARCD1

Category: 12q13.12